MNXR148882: exo-alpha-sialidase

Reaction: N-acetylneuraminate + D-Galactosyl-N-acetyl-D-galactosaminyl-(N-acetylneuraminyl)-D- galactosyl-D-glucosylceramide = N-Acetylneuraminyl-D-galactosyl-N-acetyl-D-galactosaminyl-(N- acetylneuraminyl)-D-galactosyl-D-glucosylceramide + H2O
Not balanced or not checked.
Compounds:
- N-acetylneuraminate (MNXM1106046; chebi:35418), C11H18NO9, charge -1, SMILES CC(=O)N[C@H]1[C@H]([C@H](O)[C@H](O)CO)OC(O)(C(=O)[O-])C[C@@H]1O
- D-Galactosyl-N-acetyl-D-galactosaminyl-(N-acetylneuraminyl)-D- galactosyl-D-glucosylceramide (MNXM727101; sabiorkM:7672), C56H96N3O31*, charge 0, SMILES [*]C(=O)NC(COC1OC(CO)C(OC2OC(CO)C(OC3OC(CO)C(O)C(OC4OC(CO)C(O)C(O)C4O)C3NC(C)=O)C(OC3(C(=O)O)CC(O)C(NC(C)=O)C(C(O)C(O)CO)O3)C2O)C(O)C1O)C(O)C=CCCCCCCCCCCCCC
- N-Acetylneuraminyl-D-galactosyl-N-acetyl-D-galactosaminyl-(N- acetylneuraminyl)-D-galactosyl-D-glucosylceramide (MNXM729482; sabiorkM:7684), C67H113N4O39*, charge 0, SMILES [*]C(=O)NC(COC1OC(CO)C(OC2OC(CO)C(OC3OC(CO)C(O)C(OC4OC(CO)C(O)C(OC5(C(=O)O)CC(O)C(NC(C)=O)C(C(O)C(O)CO)O5)C4O)C3NC(C)=O)C(OC3(C(=O)O)CC(O)C(NC(C)=O)C(C(O)C(O)CO)O3)C2O)C(O)C1O)C(O)C=CCCCCCCCCCCCCC
- H2O (WATER; mnx:WATER), H2O, charge 0, SMILES [H]O[H]
EC numbers: 3.2.1.18 (exo-alpha-sialidase)

The same reaction in each source database:
- SABIO-RK 4312: N-Acetylneuraminate + D-Galactosyl-N-acetyl-D-galactosaminyl-(N-acetylneuraminyl)-D- galactosyl-D-glucosylceramide = H2O + N-Acetylneuraminyl-D-galactosyl-N-acetyl-D-galactosaminyl-(N- acetylneuraminyl)-D-galactosyl-D-glucosylceramide
